Organism: Mus musculus
Source: UbiBrowser, known E3 ligase substrates

Substrates (1):
- Ctnnb1 (catenin beta 1): PMID 22199232

E3 family: SOCS_VHL_BC-box
E3 ubiquitin ligase: Neurl2 (neuralized E3 ubiquitin protein ligase 2)
